Spermidine biosynthesis in Salmonella choleraesuis (strain SC-B67)

Class: Amine and polyamine biosynthesis

Sub-pathway: spermidine from putrescine
Step 1 of 1: Polyamine aminopropyltransferase, gene speE (SCH_0166), UniProt Q57T89, EC 2.5.1.16
  S-adenosyl 3-(methylsulfanyl)propylamine + putrescine = S-methyl-5'-thioadenosine + spermidine + H(+) [RHEA:12721]
  Location: Cytoplasm
  Function: Catalyzes the irreversible transfer of a propylamine group from the amino donor S-adenosylmethioninamine (decarboxy-AdoMet) to putrescine (1,4-diaminobutane) to yield spermidine.
  Evidence for the pathway: by sequence model
